Mechanisms by which 1,25(OH)2D3 interferes the Wnt/Beta-catenin signaling pathway in human CRC cells
Wnt and Vitamin D at the Crossroads in Solid Cancer. José Manuel González-Sancho, et al. Cancers (Basel). 2020 Nov;12(11):3434. PMC7699248, Figure 1

Schematic representation of the mechanisms by which 1,25(OH)2D3 interferes the Wnt/β-catenin signaling pathway in human CRC cells. 1,25(OH)2D3 binds to its high affinity receptor VDR inducing the formation of β-catenin/VDR complexes and thus preventing that of transcriptionally active β-catenin/TCF4 complexes. In addition, 1,25(OH)2D3 increases the transcription of the CDH1 gene encoding E-cadherin, which sequesters newly synthesized β-catenin protein at the subcortical adherens junctions. Furthermore, 1,25(OH)2D3 upregulates the expression of the negative regulators of the Wnt/β-catenin pathway TCF7L2 (encoding TCF4), DKK1 and AXIN1. 1,25(OH)2D3 also antagonizes the pathway by reducing the secretion by nearby macrophages of IL-1β, which inhibits GSK-3β activity in CRC cells leading to an increase in β-catenin levels.

Automatic matches of the figure's words to Homo sapiens gene names (unchecked): VDR, IL1B, CDH1, DKK1, CTNNB1, AXIN1, GSK3B, TCF7L2, TCF4, CCND1
